2-methyl-1,3,6-trihydroxy-9,10-anthraquinone-3-O-(6'-O-acetyl)-alpha-rhamnosyl(1-2)-beta-glucoside
Mus musculus, Comparative Toxicogenomics Database, MeSH C558507

Effects on cell and tissue processes:
- 2-methyl-1,3,6-trihydroxy-9,10-anthraquinone-3-O-(6'-O-acetyl)-alpha-rhamnosyl(1-2)-beta-glucoside results in decreased cellular metabolic process, in Skin, Cell Line, Tumor (PMID 29970094)
